EC 4.2.1.24: porphobilinogen synthase (BRENDA) (part 1 of 4)
Reaction: 2 5-aminolevulinate = porphobilinogen + 2 H2O
Class: Lyases > Carbon-oxygen lyases > Hydro-lyases
Synonyms: 5-aminolevulinate hydro-lyase (adding 5-aminolevulinate and cyclizing), synthase, porphobilinogen, aminolevulinate dehydratase, delta-aminolevulinate dehydratase, delta-aminolevulinic acid dehydrase, delta-aminolevulinic acid dehydratase, aminolevulinic dehydratase, delta-aminolevulinic dehydratase, 5-levulinic acid dehydratase, aminolevulinate dehydrase, delta-aminolevulinate dehydrase, porphobilinogen synthetase, 5-aminolevulinic acid dehydratase, 5-aminolevulinic acid dehydrase, gamma-aminolevulinic acid dehydratase, 5-aminolevulinate dehydratase, 5-aminolevulinate dehydrase, ALA-D, Al-D, ALA synthetase, CF-2, ALAD, PGBS, ALADH, delta-ALAD, Porphobilinogen synthase, delta-ALA-D, PfALAD, PBGS, PBG-S, d-ALAD, PaPBGS, 5-aminolaevulinic acid dehydratase, TgPBGS, PBG synthase, ALA dehydratase, PBG-synthase, delta-aminolevulinate dehydrataseALAD, delta aminolevulinic acid dehydratase, HemB, Pcal_1709
BRENDA pathways: heme metabolism
KEGG pathways: Biosynthesis of secondary metabolites; Microbial metabolism in diverse environments; Porphyrin metabolism
MetaCyc pathways: tetrapyrrole biosynthesis I (from glutamate); tetrapyrrole biosynthesis II (from glycine)

Pilz, I.; Schwarz, E.; Vuga, M.; Beyersmann, D. Small angle X-ray scattering study on bovine porphobilinogen synthase (5-aminolevulinate dehydratase) (1988), Biol. Chem. Hoppe-Seyler, 369, 1099-1103.
Organisms: Bos taurus
Substrates and products: 5-aminolevulinate + 5-aminolevulinate -> porphobilinogen + 2 H2O
Inhibitors (-): Pb2+ (does not produce a change in the quarternary structure detectable by small angle X-ray scattering)
Source tissue: liver

Wetmur, J.G.; Bishop, D.F.; Ostasiewicz, L.; Desnick, R.J. Molecular cloning of cDNA for human delta-aminolevulinate dehydratase (1986), Gene, 43, 123-130.
Organisms: Homo sapiens
Natural substrates and products: 5-aminolevulinate -> ? (second enzyme in the heme biosynthetic pathway)
Substrates and products: 5-aminolevulinate + 5-aminolevulinate -> porphobilinogen + 2 H2O
Source tissue: liver
Names used: ALA-D

Jordan, P.M.; Seehra, J.S. Purification of porphobilinogen synthase from bovine liver (1986), Methods Enzymol., 123, 427-434.
Organisms: Bos taurus
Natural substrates and products: 5-aminolevulinate -> ?
Substrates and products: 5-aminolevulinate + 5-aminolevulinate -> porphobilinogen + 2 H2O
Metals and ions: Zn2+ (required)
Activators (+): thiol (20 mM, essential to maintain the enzyme in its reduced state)
Inhibitors (-): 5-bromolevulinic acid; 5-chlorolevulinic acid; 5-iodolevulinic acid; DTNB (reversible loss of activity); EDTA; iodoacetamide (irreversible); iodoacetate (irreversible); Mercury ions; Pb2+
Specific activity: 0.63 µmol/min/mg
Source tissue: liver
Subunits: octamer (8 * 35000, SDS-PAGE)
Molecular weight: 35000 Da (8 * 35000, SDS-PAGE); 280000 Da (gel filtration)
Oxidation stability: total but reversible loss of activity by O2

Bishop, D.F.; Desnick, R.J. Porphobilinogen synthase: a specific and sensitive coupled-enzyme assay (1986), Methods Enzymol., 123, 339-345.
Organisms: Bos taurus, Homo sapiens, Mus musculus, Rattus norvegicus
Substrates and products: 5-aminolevulinate + 5-aminolevulinate -> porphobilinogen + 2 H2O [Mus musculus, Homo sapiens, Rattus norvegicus, Bos taurus]
Specific activity: specific and sensitive coupled-enzyme assay [Mus musculus, Homo sapiens, Rattus norvegicus, Bos taurus]
Source tissue: amnion [Homo sapiens]; erythrocyte [Homo sapiens, Rattus norvegicus]; Friend erythroleukemia cell line (Friend erythroleukemia cell line 586) [Mus musculus]; liver [Mus musculus, Homo sapiens, Rattus norvegicus, Bos taurus]; RAG cell [Mus musculus]

Gibbs, P.N.B.; Chaudhry, A.G.; Jordan, P.M. Purification and properties of 5-aminolevulinate dehydratase from human erythrocytes (1985), Biochem. J., 230, 25-34.
Organisms: Homo sapiens
Substrates and products: 5-aminolevulinate + 5-aminolevulinate -> porphobilinogen + 2 H2O
Metals and ions: Zn2+ (required); Zn2+ (optimal activation by 0.1-0.3 mM ZnCl2)
Inhibitors (-): 5,5'-dithiobis(2-nitrobenzoic acid); EDTA; Pb2+ (noncompetitive)
KM: 0.287 mM for 5-aminolevulinate
Specific activity: 0.4 µmol/min/mg
Source tissue: erythrocyte
Subunits: octamer (8 * 35000, SDS-PAGE)
Molecular weight: 35000 Da (8 * 35000, SDS-PAGE); 285000 Da (gel filtration)
pH optimum: 6.8
Oxidation stability: sensitive to oxygen, t1/2: 135 min, the oxygen-inactivated enzyme is restored to full activity by incubation with thiols

Gibbs, P.N.B.; Gore, M.G.; Jordan, P.M. Investigation of the effect of metal ions on the reactivity of thiol groups in human 5-aminolaevulinate dehydratase (1985), Biochem. J., 225, 573-580.
Organisms: Homo sapiens
Substrates and products: 5-aminolevulinate + 5-aminolevulinate -> porphobilinogen + 2 H2O
Inhibitors (-): 5,5'-dithiobis(2-nitrobenzoic acid); Pb2+

Hasnain, S.S.; Wardell, E.M.; Garner, C.D.; Schloesser, M.; Beyersmann, D. Extended-X-ray-absorption-fine-structure investigations of zinc in 5-aminolevulinate dehydratase (1985), Biochem. J., 230, 625-633.
Organisms: Bos taurus
Substrates and products: 5-aminolevulinate + 5-aminolevulinate -> porphobilinogen + 2 H2O
Metals and ions: Zinc (contains 1 gatom of zinc per mol of subunit, zinc has a structural rather than a direct catalytic role)
Inhibitors (-): 2-bromo-3-(imidazol-5-yl)propionic acid
Source tissue: liver

Schaller, K.H.; Berlin, A. delta-Aminolevulinate dehydratase (1984), Methods Enzym. Anal. , 3rd Ed. (Bergmeyer, H. U. , ed. ), 4, 363-368.
Organisms: Homo sapiens
Natural substrates and products: 5-aminolevulinate -> ? (during erythropoiesis in chordates the enzyme functions as a part of the heme synthesizing machinery)
Substrates and products: 5-aminolevulinate + 5-aminolevulinate -> porphobilinogen + 2 H2O
Application: analysis (measurement of ethanol consumption in alcoholics); analysis (indirect measurement of blood lead in human subjects)
Names used: Al-D

Liedgens, W.; Luetz, C.; Schneider, H.A.W. Molecular properties of 5-aminolevulinic acid dehydratase from Spinacia oleracea (1983), Eur. J. Biochem., 135, 75-79.
Organisms: Spinacia oleracea
Reaction and mechanism: 2 5-aminolevulinate = porphobilinogen + 2 H2O (requires an active Arg residue and the formation of a Schiff base between the enzyme and 5-aminolevulinate)
Substrates and products: 5-aminolevulinate + 5-aminolevulinate -> porphobilinogen + 2 H2O
Inhibitors (-): Butanedione (protection by 5-aminolevulinate); iodoacetamide (insensitive)

Liedgens, W.; Gruetzmann, R.; Schneider, H.A.W. Highly efficient purification of the labile plant enzyme 5-aminolevulinate dehydratase (EC 4.2.1.24) by means of monoclonal antibodies (1980), Z. Naturforsch. C, 35, 958-962.
Organisms: Spinacia oleracea
Substrates and products: 5-aminolevulinate + 5-aminolevulinate -> porphobilinogen + 2 H2O
Subunits: hexamer (6 * 50000, SDS-PAGE)
Molecular weight: 50000 Da (6 * 50000, SDS-PAGE); 324000 Da (density gradient centrifugation)

Gibbs, P.N.B.; Jordan, P.M. 5-Aminolaevulinate dehydratase: Zinc-65 binding and exchange with the enzyme from human erythrocytes (1981), Biochem. Soc. Trans., 9, 232-233.
Organisms: Homo sapiens
Substrates and products: 5-aminolevulinate + 5-aminolevulinate -> porphobilinogen + 2 H2O
Metals and ions: Zinc (binds 8 mol of zinc per mol of octamer, zinc may interact with one or more of the highly reactive enzyme thiol groups)
Source tissue: erythrocyte

Balange, A.P.; Lambert, C. delta-Aminolevulinate dehydratase from Raphanus sativus cotyledons (1980), Phytochemistry, 19, 2541-2545.
Organisms: Raphanus sativus
Substrates and products: 5-aminolevulinate + 5-aminolevulinate -> porphobilinogen + 2 H2O
Localisation: cytoplasm; etioplast
Source tissue: cotyledon

Bevan, D.R.; Bodlaender, P.; Shemin, D. Mechanism of porphobilinogen synthase. Requirement of Zn2+ for enzyme activity (1980), J. Biol. Chem., 255, 2030-2035.
Organisms: Bos taurus
Substrates and products: 5-aminolevulinate + 5-aminolevulinate -> porphobilinogen + 2 H2O
Metals and ions: Cd2+ (can restore activity of the apoenzyme); Zn2+ (Zn2+ forms a bond with a sulfhydryl group in the enzyme, the octameric enzyme contains 4 gatom of Zn2+ per mol of enzyme, Zn2+ does not participate in substrate binding nor in the maintenance of the quarternary structure of the enzyme)
Inhibitors (-): 1,10-phenanthroline; 8-Hydroxyquinoline-5-sulfonic acid; bathocuproine disulfonic acid; EDTA
Source tissue: liver

Chandrika, S.R.; Padmanaban, G. Purification, properties and synthesis of delta-aminolaevulinate dehydratase from Neurospora crassa (1980), Biochem. J., 191, 29-36.
Organisms: Neurospora crassa
Natural substrates and products: 5-aminolevulinate -> ? (the second and rate-limiting enzyme of the heme-biosynthetic pathway)
Substrates and products: 5-aminolevulinate + 5-aminolevulinate -> porphobilinogen + 2 H2O
Inhibitors (-): Coproporphyrinogen III; p-hydroxymercuribenzoate
KM: 0.1 mM for 5-aminolevulinate
Subunits: x * 38000, SDS-PAGE
Molecular weight: 38000 Da (x * 38000, SDS-PAGE); 350000 Da (gel filtration)
pH optimum: 8-8.4
Temperature optimum: 55 °C

Hueckel, D.; Beyersmann, D. Rapid purification and direct spectrophotometric assay for 5-aminolevulinic acid dehydratase (1979), Anal. Biochem., 97, 277-281.
Organisms: Homo sapiens
Substrates and products: 5-aminolevulinate + 5-aminolevulinate -> porphobilinogen + 2 H2O
Inhibitors (-): Pb2+ (5-aminolevulinate protects)
KM: 0.158 mM for 5-aminolevulinate
Source tissue: erythrocyte
Purification: two-step purification

Anderson, P.M.; Desnick, R.J. Purification and properties of delta-aminolevulinate dehydrase from human erythrocytes (1979), J. Biol. Chem., 254, 6924-6930.
Organisms: Homo sapiens
Substrates and products: 5-aminolevulinate + 5-aminolevulinate -> porphobilinogen + 2 H2O
Metals and ions: Zn2+ (activates at 0.1-0.02 mM, inhibits at 1.0 mM)
Inhibitors (-): Fe2+ (noncompetitive); pyridoxal 5'-phosphate (competitive); Zn2+ (activates at 0.1-0.02 mM, inhibits at 1.0 mM)
KM: 0.27 mM for 5-aminolevulinate
Specific activity: 0.31 µmol/min/mg
Source tissue: erythrocyte
Subunits: octamer (8 * 31000, SDS-PAGE)
Molecular weight: 31000 Da (8 * 31000, SDS-PAGE); 252000 Da (gel filtration)
pH optimum: 6.3-6.7
Thermal stability: 50 °C (200 min, 50% inactivation); 55 °C (90 min, 50% inactivation); 60 °C (30 min, 50% inactivation)
Storage: -20°C, protein concentration above 2 mg/ml, 20 mM phosphate, 5 mM dithiothreitol, pH 6.8, stable for 6 months

Stella, A.M.; Del C.Batlle, A.M. Porphyrin biosynthesis - immobilized enzymes and ligands VIII. Studies on the purification of delta-aminolaevulinate dehydratase from Euglena gracilis (1978), Plant Sci. Lett., 11, 87-92.
Organisms: Euglena gracilis
Substrates and products: 5-aminolevulinate + 5-aminolevulinate -> porphobilinogen + 2 H2O

Kreutzer, M.; Schmidt, M.; Stadler, E.; Zeitler, H.J. Purification and characterization of animal porphobilinogen synthases. I. Bovine liver porphobilinogen synthase (1977), Hoppe-Seyler's Z. Physiol. Chem., 358, 1081-1091.
Organisms: Bos taurus
Substrates and products: 5-aminolevulinate + 5-aminolevulinate -> porphobilinogen + 2 H2O
Source tissue: liver
Subunits: octamer (8 * 36000, SDS-PAGE)
Molecular weight: 36000 Da (8 * 36000, SDS-PAGE); 280000 Da (gel filtration)

Gurne, D.; Chen, J.; Shemin, D. Dissociation and reassociation of immobilized porphobilinogen synthase: use of immobilized subunits for enzyme isolation (1977), Proc. Natl. Acad. Sci. USA, 74, 1383-1387.
Organisms: Bos taurus
Substrates and products: 5-aminolevulinate + 5-aminolevulinate -> porphobilinogen + 2 H2O
Source tissue: liver
Subunits: dissociation and reassociation of the subunits of immobilized PGB synthase

Gurne, D.; Shemin, D. The synthesis of porphobilinogen by immobilized delta-aminolevulinic acid dehydratase (1976), Methods Enzymol., 44, 844-849.
Organisms: Bos taurus, Cereibacter sphaeroides
Substrates and products: 5-aminolevulinate + 5-aminolevulinate -> porphobilinogen + 2 H2O [Bos taurus, Cereibacter sphaeroides]
Source tissue: liver [Bos taurus]
Stability: immobilized enzyme, continous operation for 9 days at 31 C, at a flow rate of 30 ml/h little loss of activity [Bos taurus]

Shemin, D. C. Metabolic regulation (1976), J. Biochem., 79, 37-43.
Organisms: Gallus gallus
Substrates and products: 5-aminolevulinate + 5-aminolevulinate -> porphobilinogen + 2 H2O
Source tissue: liver
Molecular weight: the enzyme is incorporated into mitochondria at a size of 170000 Da and then is gradually converted to a size of 110000 Da, within the mitochondria, hemin stimulates the aggregation of the enzyme in cytosol to a size of 700000 Da
Names used: ALA synthetase

Finelli, V.N.; Klauder, D.S.; Karaffa, M.A.; Petering, H.G. Interaction of zinc and lead on delta-aminolevulinate dehydratase (1975), Biochem. Biophys. Res. Commun., 65, 303-311.
Organisms: Rattus norvegicus
Substrates and products: 5-aminolevulinate + 5-aminolevulinate -> porphobilinogen + 2 H2O
Metals and ions: Zn2+ (activates)
Inhibitors (-): Pb2+ (reversed by Zn2+)
Source tissue: erythrocyte

Wu, W.H.; Shemin, D.; Richards, K.E.; Williams, R.C. The quarternary structure of delta-aminolevulinic acid dehydratase from bovine liver (1974), Proc. Natl. Acad. Sci. USA, 71, 1767-1770.
Organisms: Bos taurus
Substrates and products: 5-aminolevulinate + 5-aminolevulinate -> porphobilinogen + 2 H2O
Source tissue: liver
Subunits: octamer (8 * 34900, equilibrium sedimentation in presence of 6 M guanidine-HCl); octamer (8 * 35000, SDS-PAGE)
Molecular weight: 34900 Da (8 * 34900, equilibrium sedimentation in presence of 6 M guanidine-HCl); 35000 Da (8 * 35000, SDS-PAGE); 282000 Da (measurement of sedimentation velocity); 289000 Da (equilibrium sedimentation)

Nandi, D.L.; Shemin, D. delta-Aminolevulinic acid dehydratase of Rhodopseudomonas capsulata (1973), Arch. Biochem. Biophys., 158, 305-311.
Organisms: Rhodobacter capsulatus
Reaction and mechanism: 2 5-aminolevulinate = porphobilinogen + 2 H2O (substrate is covalently bound through a Schiff base)
Substrates and products: 5-aminolevulinate + 5-aminolevulinate -> porphobilinogen + 2 H2O
Metals and ions: does not require metallic cations for activation
Activators (+): 2-mercaptoethanol (required at very low concentrations of substrate)
Inhibitors (-): EDTA (no inhibition); iodoacetamide; insensitive to inhibition by hemin and protoporphyrin; NaCN (in presence of the substrate); NEM; PCMB
KM: 0.7 mM for 5-aminolevulinate (in presence of 2-mercaptoethanol); 2 mM for 5-aminolevulinate (in absence of 2-mercaptoethanol)
Specific activity: 1.62 µmol/min/mg
Molecular weight: 260000 Da (sucrose density gradient centrifugation)
pH optimum: 8-8.6 (in citrate buffer, Tris-maleate buffer, imidazole buffer and Tris buffer)

Shemin, D. delta-Aminolevulinic acid dehydratase (1972), The Enzymes, 3rd Ed. (Boyer, P. D. , ed. ), 7, 323-337.
Organisms: Bos taurus, Cereibacter sphaeroides, Gallus gallus, Homo sapiens, Mus musculus, Nicotiana tabacum, Oryctolagus cuniculus, Rattus norvegicus, Rhodobacter capsulatus, Saccharomyces cerevisiae, Triticum aestivum
Substrates and products: 5-aminolevulinate + 5-aminolevulinate -> porphobilinogen + 2 H2O [Gallus gallus, Mus musculus, Homo sapiens, Rattus norvegicus, Saccharomyces cerevisiae, Bos taurus, Triticum aestivum, Oryctolagus cuniculus, Cereibacter sphaeroides, Nicotiana tabacum, Rhodobacter capsulatus]
Source tissue: erythrocyte [Gallus gallus, Homo sapiens, Rattus norvegicus, Oryctolagus cuniculus]; harderian gland [Rattus norvegicus]; leaf [Triticum aestivum, Nicotiana tabacum]; liver [Gallus gallus, Mus musculus, Homo sapiens, Rattus norvegicus, Bos taurus]

Wilson, E.L.; Burger, P.E.; Dowdle, E.B. Beef-liver 5-aminolevulinic acid dehydratase (1972), Eur. J. Biochem., 29, 563-671.
Organisms: Bos taurus
Substrates and products: 5-aminolevulinate + 5-aminolevulinate -> porphobilinogen + 2 H2O
Metals and ions: Cd2+ (inhibition at low concentration of substrate and stimulation at high levels of substrate)
Activators (+): thiol (required)
Inhibitors (-): Cd2+ (inhibition at low concentration of substrate and stimulation at high levels of substrate); EDTA; iodoacetamide (1 mM, 97% inhibition); NEM (1 mM, 85% inhibition); Pb2+; PCMB (1 mM, 97% inhibition); Zn2+
KM: 0.15 mM for 5-aminolevulinate (partially purified enzyme)
Source tissue: liver
Molecular weight: 260000 Da (low-speed equilibrium sedimentation)
pH optimum: 6.3; 6.3-6.4
Temperature optimum: 65 °C
Thermal stability: 64 °C (60 min, 20% loss of activity); 80 °C (15 min, 50% loss of activity)

Yamada, M. delta-Aminolevulinic acid dehydratase from shell gland and liver of Japanese quail, Coturnix coturnix japonica. I. Purification, properties and hormonal induction (1972), Biochim. Biophys. Acta, 279, 535-543.
Organisms: Coturnix japonica
Natural substrates and products: 5-aminolevulinate -> ? (induction by 17beta-estradiol of 5-aminolevulinate)
Substrates and products: 5-aminolevulinate + 5-aminolevulinate -> porphobilinogen + 2 H2O
Inhibitors (-): iodoacetate; NEM; PCMB
KM: 0.061 mM for 5-aminolevulinate (shell gland enzyme); 0.2 mM for 5-aminolevulinate (liver enzyme)
Specific activity: 6.98 µmol/min/mg (shell gland enzyme); 10.3 µmol/min/mg (liver enzyme)
Source tissue: liver; shell gland (maximal activity before pigmentation of the egg shell)
pH optimum: 6.9-7.1
Temperature optimum: 60 °C

Van Heyningen, S.; Shemin, D. Inhibition of delta-aminolaevulate dehydratase by pyridoxal derivatives and by cyanide (1971), Biochem. J., 124, 68P.
Organisms: Cereibacter sphaeroides
Substrates and products: 5-aminolevulinate + 5-aminolevulinate -> porphobilinogen + 2 H2O
Inhibitors (-): levulate; NaCN (competitive); pyridoxal; pyridoxal 5'-phosphate (30% inhibition at 1 mM, negligible inhibition at 0.05 mM); pyridoxamine phosphate
KM: 0.8 mM for 5-aminolevulinate

Van Heyningen, S.; Shemin, D. Quarternary structure of delta-aminolevulinate dehydratase from Rhodopseudomonas spheroides (1971), Biochemistry, 10, 4676-4682.
Organisms: Cereibacter sphaeroides
Substrates and products: 5-aminolevulinate + 5-aminolevulinate -> porphobilinogen + 2 H2O
Subunits: hexamer (6 * 40000, SDS-PAGE)
Molecular weight: 40000 Da (6 * 40000, SDS-PAGE); 240000 Da (gel filtration)

Yamasaki, H.; Moriyama, T. delta-Aminolevulinic acid dehydratase of Mycobacterium phlei (1971), Biochim. Biophys. Acta, 227, 698-705.
Organisms: Mycolicibacterium phlei
Substrates and products: 5-aminolevulinate + 5-aminolevulinate -> porphobilinogen + 2 H2O
Metals and ions: Mg2+ (required)
Inhibitors (-): 5-hydroxy-4-oxo-L-norvaline (competitive); 5-hydroxylevulinate (competitive); EDTA; K2SO4 (slight); levulinic acid (competitive)
KM: 0.077 mM for 5-aminolevulinate
pH optimum: 9.2

Komai, H.; Neilands, J.B. The metalloprotein nature of Ustilago delta-aminolevulinate dehydratase (1969), Biochim. Biophys. Acta, 171, 311-320.
Organisms: Ustilago sphaerogena
Substrates and products: 5-aminolevulinate + 5-aminolevulinate -> porphobilinogen + 2 H2O
Metals and ions: Fe2+ (partially restores enzyme after inactivation of 2,9-dimethyl-4,7-diphenyl-1,10-phenanthrolinedisulfonate); Zn2+ (restores enzyme after inactivation by 2,9-dimethyl-4,7-diphenyl-1,10-phenanthrolinedisulfonate)
Activators (+): thiol (required)
Inhibitors (-): 1,10-phenanthroline; 2,2'-dipyridine; 8-hydroxyquinoline; bathocuproine disulfonic acid (i.e. 2,9-dimethyl-4,7-diphenyl-1,10-phenanthrolinedisulfonate); Cuprizone (bis-cyclohexanoneoxaldihydrazone); diethyldithiocarbamate; EDTA; KCN; Neocuproine (2,9-dimethyl-1,10-phenanthroline)

Bhosale, S.; Kshirsagar, D.; Pawar, P.; Yeole, T.; Ranade, D. Purification and characterization of 5-aminolevulinic acid dehydratase from Methanosarcina barkeri (1995), FEMS Microbiol. Lett., 127, 151-155.
Organisms: Methanosarcina barkeri
Substrates and products: 5-aminolevulinate + 5-aminolevulinate -> porphobilinogen + 2 H2O
Metals and ions: K+ (activates up to 3 mM); Ni(2+) (0.15 mM, activates); Zn2+ (activates); Zn2+ (optimal stimulation at 0.1 mM)
Inhibitors (-): Cu2+; Pb2+
Specific activity: 0.39 µmol/min/mg
Subunits: octamer (8 * 30000, SDS-PAGE)
Molecular weight: 30000 Da (8 * 30000, SDS-PAGE); 280000 Da (gel filtration)
pH optimum: 8.5 (two pH-optima at pH 8.5 and at pH 9.4); 9.4 (two pH-optima at pH 8.5 and at pH 9.4)

Schroeder, T.M.; Caspers, M.L. Kinetics of aluminium-induced inhibition of delta-aminolevulinic acid dehydratase in vitro (1996), Biochem. Pharmacol., 52, 927-931.
Organisms: Rattus norvegicus
Substrates and products: 5-aminolevulinate + 5-aminolevulinate -> porphobilinogen + 2 H2O
Inhibitors (-): AlCl3 (0.001-0.01 mM AlCl3)
Source tissue: erythrocyte; liver

Frankenberg, N.; Kittel, T.; Hungerer, C.; Rrnemann, D. Cloning, mapping and functional characterization of the hemB gene of Pseudomonas aeruginosa, which encodes a magnesium-dependent 5-aminolevulinic acid dehydratase (1998), Mol. Gen. Genet., 257, 485-489.
Organisms: Pseudomonas aeruginosa
Substrates and products: 5-aminolevulinate + 5-aminolevulinate -> porphobilinogen + 2 H2O
Metals and ions: Mg2+ (required)
Cloning: expression in Escherichia coli

Schaumburg, A.; Schneider-Poetsch, H.A.W.; Eckerskorn, C. Characterization of plastid 5-aminolevulinate dehydratase (ALAD; EC 4.2.1.24) from spinach (Spinacia oleracea L.) by sequencing and comparison with non-plant ALAD enzymes (1992), Z. Naturforsch. C, 47, 77-84.
Organisms: Spinacia oleracea
Substrates and products: 5-aminolevulinate + 5-aminolevulinate -> porphobilinogen + 2 H2O
Subunits: x * 45000, SDS-PAGE
Molecular weight: 45000 Da (x * 45000, SDS-PAGE)

Luond, R.M.; Walker, J.; Neier, R.W. Assessment of the active-site requirements of 5-aminolevulinic acid dehydratase: evaluation of substrate and product analogues as competitive inhibitors (1992), J. Org. Chem., 57, 5005-5013.
Organisms: Cereibacter sphaeroides
Substrates and products: 5-aminolevulinate + 5-aminolevulinate -> porphobilinogen + 2 H2O
Inhibitors (-): 4-nitro-2-butanone; 5-hydroxy-4-oxopentanoic acid; 5-nitrilo-4-oxopentanoic acid; rac-2-hydroxy-4-oxopentanoic acid; rac-3-hydroxy-4-oxopentanoic acid

Stolz, M.; Dörnemann, D. Purification, metal cofactor, N-terminal sequence and subunit composition of a 5-aminolevulinic acid dehydratase from the unicellular green alga Scenedesmus obliquus, mutant C-2A' (1996), Eur. J. Biochem., 236, 600-608.
Organisms: Tetradesmus obliquus
Protein: mutant strain C-2A'
Substrates and products: 5-aminolevulinate + 5-aminolevulinate -> porphobilinogen + 2 H2O
Metals and ions: Ca2+ (about 80% reactivation of the demetalled protein); Co2+ (about 70% reactivation of the demetalled protein); Fe2+ (about 70% reactivation of the demetalled protein); Mg2+ (metal cofactor); Mn2+ (can reactivate the demetallated protein); Ni(2+) (about 70% reactivation of the demetalled protein)
KM: 0.26 mM for 5-aminolevulinate
Subunits: hexamer (6 * 42000, SDS-PAGE)
Molecular weight: 42000 Da (6 * 42000, SDS-PAGE); 282000 Da (gel filtration)
pH optimum: 8.3
pH stability: 9 (highest stability at)
Stability: EGTA prevents proteolysis

Erskine, P.T.; Norton, E.; Cooper, J.B.; Lambert, R.; Coker, A.; Lewis, G.; Spencer, P.; Sarwar, M.; Wood, S.P.; Warren, M.J.; Shoolingin-Jordan, P.M. X-ray structure of 5-aminolevulinic acid dehydratase from Escherichia coli complexed with the inhibitor levulinic acid at 2.0 A resolution (1999), Biochemistry, 38, 4266-4276.
Organisms: Escherichia coli
Protein: hemB (P0ACB2)
Substrates and products: 5-aminolevulinate + 5-aminolevulinate -> porphobilinogen + 2 H2O
Inhibitors (-): levulinic acid
Crystal structure: X-ray structure of the enzyme complexed with the inhibitor levulinic acid at 2.0 A resolution

Spencer, P.; Jordan, P.M. Purification and characterization of 5-aminolevulinic acid dehydratase from Escherichia coli and a study of the reactive thiols at the metal-binding domain (1993), Biochem. J., 290, 279-287.
Organisms: Escherichia coli
Substrates and products: 5-aminolevulinate + 5-aminolevulinate -> porphobilinogen + 2 H2O
Metals and ions: Mg2+ (can not activate the apoenzyme alone, but is able to substitute for the second molar equivalent of bound Zn2+ leading to a further 4fold stimulation); Zn2+ (required); Zn2+ (2 mol of Zn2+ bound per mol of subunit)
KM: 0.8 mM for 5-aminolevulinate (at pH 6 and pH 8.5); 1 mM for 5-aminolevulinate (at pH 6.8)
Specific activity: 0.55 µmol/min/mg
Subunits: octamer (8 * 36000, SDS-PAGE)
Molecular weight: 36000 Da (8 * 36000, SDS-PAGE); 270000 Da (gel filtration)
pH optimum: 8.5

Gross, M.; Hessefort, S.; Olin, A. Purification of a 38-kDa protein from rabbit reticulocyte lysate which promotes protein renaturation by heat shock protein 70 and its identification as delta-aminolevulinic acid dehydratase and as a putative DnaJ protein (1999), J. Biol. Chem., 274, 3125-3134.
Organisms: Oryctolagus cuniculus
Natural substrates and products: the enzyme stimulates renaturation of luciferase by hsp 70 up to 10fold
Substrates and products: 5-aminolevulinate + 5-aminolevulinate -> porphobilinogen + 2 H2O; the enzyme stimulates renaturation of luciferase by hsp 70, a member of the heat shock protein 70kDa-family, up to 10fold
Source tissue: reticulocyte

Guo, G.G.; Gu, M.; Etlinger, J.D. 240-kDa proteasome inhibitor (CF-2) is identical to delta-aminolevulinic acid dehydratase (1994), J. Biol. Chem., 269, 12399-12402.
Organisms: Homo sapiens
Natural substrates and products: 5-aminolevulinate -> ? (second enzyme in the heme biosynthetic pathway); the enzyme has a dual role: 1. as 5-aminolevulinate dehydatase, the second enzyme in the pathway of heme synthesis, 2. as CF-2 proteasome inhibitor
Substrates and products: 5-aminolevulinate + 5-aminolevulinate -> porphobilinogen + 2 H2O
Names used: CF-2 (240-kDa proteasome inhibitor)

Borralho, L.M.; Ortiz, C.H.D.; Panek, A.D.; Mattoon, J.R. Purification of delta-aminolevulinate dehydratase from genetically engineered yeast (1990), Yeast, 6, 319-330.
Organisms: Saccharomyces cerevisiae
Substrates and products: 5-aminolevulinate + 5-aminolevulinate -> porphobilinogen + 2 H2O
Metals and ions: Zn2+ (activity is progressively increased with increasing Zn2+ concentrations up to 0.1 mM, inhibition at high concentrations)
Inhibitors (-): Cu2+; Pb2+; Zn2+ (activity is progressively increased with increasing Zn2+ concentrations up to 0.1 mM, inhibition at high concentrations)
KM: 0.359 mM for 5-aminolevulinate
Specific activity: 0.27 µmol/min/mg
Subunits: octamer (8 * 37000, SDS-PAGE)
Molecular weight: 37000 Da (8 * 37000, SDS-PAGE); 275000 Da (glycerol density gradient centrifugation)
pH optimum: 9.8
Temperature optimum: 45 °C
Thermal stability: 50 °C (15 min, 63% loss of activity)

Conner, E.A.; Fowler, B.A. Biochemical and immunological properties of hepatic delta-aminolevulinic acid dehydratase in channel catfish (Ictalurus punctatus) (1994), Aquat. Toxicol., 28, 37-52.
Organisms: Ictalurus punctatus
Substrates and products: 5-aminolevulinate + 5-aminolevulinate -> porphobilinogen + 2 H2O
Metals and ions: zinc is apparently not a cofactor
Inhibitors (-): EDTA (0.1 mM, slight)
KM: 0.043 mM for 5-aminolevulinate
Source tissue: blood
pH optimum: 6.6
Temperature optimum: 65 °C
Temperature range: 37-75 °C (37°C: about 30% of maximal activity, 75°C: about 90% of maximal activity)
Names used: ALAD

Tomokuni, K.; Ichiba, M.; Hirai, Y. Elevated urinary excretion of beta-aminoisobutyric acid and delta-aminolevulinic acid (ALA) and the inhibition of ALA-synthase and ALA-dehydratase activities in both liver and kidney in mice exposed to lead (1991), Toxicol. Lett., 59, 169-173.
Organisms: Mus musculus
Substrates and products: 5-aminolevulinate + 5-aminolevulinate -> porphobilinogen + 2 H2O
Inhibitors (-): Pb2+
Source tissue: kidney; liver

Jaffe, E.K.; Ali, S.; Mitchell, L.W.; Taylor, K.M.; Volin, M.; Markham, G.D. Characterization of the role of the stimulatory magnesium of Escherichia coli porphobilinogen synthase (1995), Biochemistry, 34, 244-251.
Organisms: Escherichia coli
Substrates and products: 5-aminolevulinate + 5-aminolevulinate -> porphobilinogen + 2 H2O
Metals and ions: Mg2+ (activates)
Stability: Mg2+ stabilizes the quarternary structure of the protein
Names used: PGBS

Cheung, K.M.; Spencer, P.; Timko, M.P.; Shoolingin-Jordan, P.M. Characterization of a recombinant pea 5-aminolevulinic acid dehydratase and comparative inhibition studies with the Escherichia coli dehydratase (1997), Biochemistry, 36, 1148-1156.
Organisms: Pisum sativum
Reaction and mechanism: 2 5-aminolevulinate = porphobilinogen + 2 H2O (substrate is covalently bound through a Schiff base)
Substrates and products: 5-aminolevulinate + 5-aminolevulinate -> porphobilinogen + 2 H2O
Metals and ions: Co2+ (activates); Co2+ (about 50% reactivation of the demetalled protein); Mg2+ (required); Mg2+ (activates); Mg2+ (2 Mg2+ binding sites per subunit); Mn2+ (activates); Mn2+ (can reactivate the demetallated protein)
Inhibitors (-): 3-acetyl-4-oxoheptane-1,7-dioic acid (formation of a Schiff base complex between the inhibitors and the active site Lys); 4-amino-3-oxobutanoate; Co2+ (above 1 mM); Mn2+ (above 1 mM); phosphate (competitive against Mg2+); succinylacetone
KM: 0.8 mM for 5-aminolevulinate (at pH 7.5); 1 mM for 5-aminolevulinate (at pH 9)
Specific activity: 4.33 µmol/min/mg
Subunits: octamer (8 * 43000, SDS-PAGE)
Molecular weight: 43000 Da (8 * 43000, SDS-PAGE); 309000 Da (gel filtration)
Cloning: expression in Escherichia coli

Petrovich, R.M.; Litwin, S.; Jaffe, E.K. Bradyrhizobium japonicum porphobilinogen synthase uses two Mg(II) and monovalent cations (1996), J. Biol. Chem., 271, 8692-8699.
Organisms: Bradyrhizobium japonicum
Metals and ions: K+ (required); Mg2+ (enzyme utilizes a catalytic MgA present at a stoichiometry of 4/octamer, an allosteric MgC present at a stoichiometry of 8/octamer and a monovalent metal ion, K+); Zinc (lacks a catalytic ZnA, enzyme can bind Zn(II), presumably as ZnA, at a stoichiometry of 4/octamer with a Kd of 0.2 mM, this high concentration is outside the physiologically significant range)

Frankenberg, N.; Jahn, D.; Jaffe, E.K. Pseudomonas aeruginosa contains a novel type V porphobilinogen synthase with no required catalytic metal ions (1999), Biochemistry, 38, 13976-13982.
Organisms: Pseudomonas aeruginosa
Natural substrates and products: 5-aminolevulinate -> ? (enzyme catalyzes the first common step in tetrapyrrole biosynthesis)
Metals and ions: Mg2+ (binds only 4 Mg2+ per octamer, these 4 Mg2+ allosterically stimulate a metal ion independent catalytic actiovity, in a fashion dependent upon both pH and K+, the allosteric Mg2+ is located in metal binding site C, which is outside the active site. NO evidence is found for metal binding to the potential high-affinity active site metal binding site A and/or B, no direct involvement of Mg2+ in substrate binding and product formation)

Kervinen, J.; Dunbrack, R.L.; Litwin, S.; Martins, J.; Scarrow, R.C.; Volin, M.; Yeung, A.T.; Yoon, E.; Jaffe, E.K. Porphobilinogen synthase from pea: expression from an artificial gene, kinetic characterization, and novel implications for subunit interactions (2000), Biochemistry, 39, 9018-9029.
Organisms: Pisum sativum
Metals and ions: Mg2+ (essentail cofactor, allosteric Mg(II) binds with a Kd of 2.5 mM, 2.3fold activation, binding of 3 Mg(II) per subunit)
Inhibitors (-): succinylacetone
Subunits: x * 37000, maximally active octamer can dissociate into less active smaller subunits, minimal functional unit is a tetramer, SDS-PAGE
Molecular weight: 37000 Da (x * 37000, maximally active octamer can dissociate into less active smaller subunits, minimal functional unit is a tetramer, SDS-PAGE)
pH optimum: 7.7-9.2
Cloning: expression in Escherichia coli